MNXR100307: Glyoxylate transport in via proton symport

Reaction: PMF [side 1] + glyoxylate [side 1] = PMF [side 2] + glyoxylate [side 2]
Mass and charge balanced. Transport between compartments.

The same reaction in each source database:
- BiGG GLXt2 (Glyoxylate transport in via proton symport): Glyoxylate [cytosol] + H+ [cytosol] = H+ [extracellular] + Glyoxylate [extracellular]
- ModelSEED rxn05577 (glyoxylate transport in via proton symport; GLXt2; glyoxylate transport): Glyoxalate [outside] + H+ [outside] = Glyoxalate [inside] + H+ [inside]
- ModelSEED rxn30287 (glyoxylate transport in via proton symport (extracellular to periplasm); GLXt2ex; glyoxylate transport; glyoxylate transport in via proton symport): Glyoxalate [inside] + H+ [inside] = Glyoxalate [outside] + H+ [outside]
- ModelSEED rxn30288 (glyoxylate transport (periplasm); GLXt2pp; glyoxylate transport; glyoxylate transport in via proton symport): Glyoxalate [outside] + H+ [outside] = Glyoxalate [inside] + H+ [inside]
